(20S)-ginsenoside Rd + H2O = (20S)-ginsenoside Rg3 + D-glucose
Rhea reaction RHEA:38343

Left side:
- (20S)-ginsenoside Rd [ginsenoside Rd]: CHEBI:67988; formula C48H82O18, charge 0; SMILES CC(C)=CCC[C@](C)(O[C@@H]1O[C@H](CO)[C@@H](O)[C@H](O)[C@H]1O)[C@H]1CC[C@]2(C)[C@@H]1[C@H](O)C[C@@H]1[C@@]3(C)CC[C@H](O[C@@H]4O[C@H](CO)[C@@H](O)[C@H](O)[C@H]4O[C@@H]4O[C@H](CO)[C@@H](O)[C@H](O)[C@H]4O)C(C)(C)[C@@H]3CC[C@]12C
- H2O [water]: CHEBI:15377; formula H2O, charge 0; SMILES O
Right side:
- (20S)-ginsenoside Rg3: CHEBI:67991; formula C42H72O13, charge 0; SMILES CC(C)=CCC[C@](C)(O)[C@H]1CC[C@]2(C)[C@@H]1[C@H](O)C[C@@H]1[C@@]3(C)CC[C@H](O[C@@H]4O[C@H](CO)[C@@H](O)[C@H](O)[C@H]4O[C@@H]4O[C@H](CO)[C@@H](O)[C@H](O)[C@H]4O)C(C)(C)[C@@H]3CC[C@]12C
- D-glucose [D-glucopyranose]: CHEBI:4167; formula C6H12O6, charge 0; SMILES OC[C@H]1OC(O)[C@H](O)[C@@H](O)[C@@H]1O
Reaction SMILES (left to right): [H][C@]12C[C@@H](O)[C@]3([H])[C@@]([H])([C@](C)(CCC=C(C)C)O[C@@H]4O[C@H](CO)[C@@H](O)[C@H](O)[C@H]4O)CC[C@@]3(C)[C@]1(C)CC[C@@]1([H])C(C)(C)[C@@H](O[C@@H]3O[C@H](CO)[C@@H](O)[C@H](O)[C@H]3O[C@@H]3O[C@H](CO)[C@@H](O)[C@H](O)[C@H]3O)CC[C@]21C.[H]O[H]>>[H][C@]12C[C@@H](O)[C@]3([H])[C@@]([H])([C@@](C)(O)CCC=C(C)C)CC[C@@]3(C)[C@]1(C)CC[C@@]1([H])C(C)(C)[C@@H](O[C@@H]3O[C@H](CO)[C@@H](O)[C@H](O)[C@H]3O[C@@H]3O[C@H](CO)[C@@H](O)[C@H](O)[C@H]3O)CC[C@]21C.OC[C@H]1OC(O)[C@H](O)[C@@H](O)[C@@H]1O
Status: approved, chemically balanced.
Comment: RHEA:38343 part of RHEA:38335

Literature: PMID:18256474
